Shikimate dehydrogenase (aroE, PA0025)

Organism: Pseudomonas aeruginosa PAO1
General function: Involved in nucleotide binding
Specific function: Shikimate + NADP(+) = 3-dehydroshikimate + NADPH

Pathways:
Metabolic pathways (pae01100); Phenylalanine, tyrosine and tryptophan biosynthesis (pae00400)

Metabolites:
3-Dehydro-shikimate; Gallic acid; Hydrogen ion; NADP; NADPH; Shikimic acid

Gene Ontology:
Component: cell part; cytoplasm; intracellular part
Function: binding; catalytic activity; NADP or NADPH binding; nucleotide binding; oxidoreductase activity; oxidoreductase activity, acting on CH-OH group of donors; oxidoreductase activity, acting on the CH-OH group of donors, NAD or NADP as acceptor; shikimate 5-dehydrogenase activity
Process: metabolic process; oxidation reduction